Relations between molecules in a Homo sapiens pathway from NCI Pathway Interaction Database.
The pairs below are inferred automatically from reactions and complexes. Any citations are for those, not for the pair itself.

GTP affects MYH2 [PMID 12194823, 16567504]; ROCK1 [PMID 8641286, 9482732, 10364236, 10769020, 11336673, 11779461 and 14 more].
sphingosine 1-phosphate affects RHOA [PMID 9831565, 9854026, 11094076, 11150298, 12588974, 12689593 and 9 more].
low-density lipoprotein affects APOB, ITGAM, ITGB2, LPA.
Each of AGER, HMGB1 changes the state of NFKB1 [PMID 10723127, 11723063, 15145317, 16056267, 17133598, 17268551 and 2 more].
Each of ITGAM, ITGB2 changes the state of NFKB1 [PMID 17133598, 17268551]; RAP1A, RAP1B [PMID 10985384]; RHOA [PMID 9831565, 11150298, 12689593, 15090462, 15304494, 15703400 and 3 more].
Each of MST1, MST1R changes the state of ICAM1, ITGAM, ITGB2 [PMID 12773513].
RHOA changes the state of MYH2 [PMID 12194823, 16567504]; ROCK1 [PMID 8641286, 9482732, 10364236, 10769020, 11336673, 11779461 and 14 more].
NFKB1 controls expression of IL6 [PMID 2183031, 2405250, 8007951, 8234276, 8290595, 8617720 and 13 more]; TNF.
Found in complexes with one another: AGER, HMGB1, ITGAM, ITGB2 [PMID 8871662, 12297042, 14681455, 19693543].
Found in complexes with one another: APOB, ITGAM, ITGB2, LPA.
Found in complexes with one another: ITGAM, ITGB2, LRP1, PLAT.
Found in complexes with one another: ITGAM, ITGB2, PLAU, PLG [PMID 10092105].
Found in complexes with one another: ITGAM, ITGB2, SELP, SELPLG.
Found in complexes with one another: CCN2, ITGAM, ITGB2.
Found in complexes with one another: HCK, ITGAM, ITGB2.
Found in complexes with one another: ICAM1, ITGAM, ITGB2.
Found in complexes with one another: ITGAM, ITGB2, MMP2.
Found in complexes with one another: ITGAM, ITGB2, MMP9.
Found in complexes with one another: ITGAM, ITGB2, PLAUR.
Found in complexes with one another: ITGAM, ITGB2, THY1.
Found in complexes with one another: ITGAM, ITGB2, TLN1.
Found in complexes with one another: MST1, MST1R.

Genes (30): AGER, APOB, CCN2, HCK, HMGB1, ICAM1, IL6, ITGAM, ITGB2, LPA, LRP1, MMP2, MMP9, MST1, MST1R, MYH2, NFKB1, PLAT, PLAU, PLAUR, PLG, RAP1A, RAP1B, RHOA, ROCK1, SELP, SELPLG, THY1, TLN1, TNF
Small molecules (3): GTP; low-density lipoprotein; sphingosine 1-phosphate

Pathway: amb2 Integrin signaling